Olfr1089 (MGI:MGI:3030923)
Organism: Mus musculus
Type: Gene Ontology causal activity model

Annotated activities:
- Or8k39 acts causally upstream of or within sensory perception of smell [sequence alignment: PMID 14611657]
- Or8k39 acts causally upstream of or within G protein-coupled receptor signaling pathway [sequence alignment: PMID 14611657]
- Or8k39 has olfactory receptor activity [sequence alignment: PMID 14611657]
Other statements:
- Or8k39 (located in membrane) [sequence alignment: PMID 14611657]